Organism: Gallus gallus
Source: PhosphoSitePlus regulatory sites

Modified sites with a known effect (1):
- Y152 phosphorylation: ISEDIKSyYTVRQLE | domain Y_phosphatase | function: molecular association, regulation | protein binding: CDH2 (induced) | PMID 11106648

Protein: PTPN1 (protein tyrosine phosphatase non-receptor type 1)
Protein type: EC 3.1.3.48; Motility/polarity/chemotaxis; PHOSPHATASE; Phosphatase; Protein phosphatase, tyrosine (non-receptor)
UniProt: O13016
